(S)-lactate:oxaloacetate oxidoreductase
KEGG reaction R01447

## Equation
(S)-Lactate + Oxaloacetate <=> (S)-Malate + Pyruvate

## Compounds
Pyruvate (C00022, C3H4O3)
Oxaloacetate (C00036, C4H4O5)
(S)-Malate (C00149, C4H6O5)
(S)-Lactate (C00186, C3H6O3)

## Substrate-product pairs
Oxaloacetate / (S)-Malate (RC00031)
Pyruvate / (S)-Lactate (RC00044)

## Pathways
Pyruvate metabolism (map00620)
Metabolic pathways (map01100)

## Enzymes
lactate---malate transhydrogenase (EC 1.1.99.7)

## Cross-references
RHEA: 10987
